MNXR117988: long-chain acyl-CoA reductase

Reaction: NADH (MNXM10) + a long-chain fatty acyl-CoA (MNXM734221) = a long-chain fatty aldehyde (MNXM726973) + CoA (MNXM727276) + NAD(+) (MNXM8)
Not balanced or not checked.
Compounds:
- NADH (MNXM10; chebi:57945), C21H27N7O14P2, charge -2, SMILES NC(=O)C1=CN([C@@H]2O[C@H](COP(=O)([O-])OP(=O)([O-])OC[C@H]3O[C@@H](N4C=NC5=C4N=CN=C5N)[C@H](O)[C@@H]3O)[C@@H](O)[C@H]2O)C=CC1
- a long-chain fatty acyl-CoA (MNXM734221; metacycM:Long-Chain-Acyl-CoAs), C34H55N7O17P3S*, charge -4, SMILES [*]CCCCCCCCCCCCC(=O)SCCNC(=O)CCNC(=O)[C@H](O)C(C)(C)COP(=O)([O-])OP(=O)([O-])OC[C@H]1O[C@@H](N2C=NC3=C2N=CN=C3N)[C@H](O)[C@@H]1OP(=O)([O-])[O-]
- a long-chain fatty aldehyde (MNXM726973; metacycM:Long-Chain-Aldehydes), C13H25O*, charge 0, SMILES [*]CCCCCCCCCCCCC=O
- CoA (MNXM727276; chebi:57287), C21H32N7O16P3S, charge -4, SMILES CC(C)(COP(=O)([O-])OP(=O)([O-])OC[C@H]1O[C@@H](N2C=NC3=C2N=CN=C3N)[C@H](O)[C@@H]1OP(=O)([O-])[O-])[C@@H](O)C(=O)NCCC(=O)NCCS
- NAD(+) (MNXM8; chebi:57540), C21H26N7O14P2, charge -1, SMILES NC(=O)C1=CC=C[N+]([C@@H]2O[C@H](COP(=O)([O-])OP(=O)([O-])OC[C@H]3O[C@@H](N4C=NC5=C4N=CN=C5N)[C@H](O)[C@@H]3O)[C@@H](O)[C@H]2O)=C1
EC numbers: 1.2.1

The same reaction in each source database:
- MetaCyc RXN-13273 (long-chain acyl-CoA reductase): a long-chain fatty aldehyde + coenzyme A + NAD+ <= a long-chain fatty acyl-CoA + NADH + H+
- ModelSEED rxn41007 (long-chain acyl-CoA reductase): NAD + CoA + Long-Chain-Aldehydes = NADH + H+ + Long-Chain-Acyl-CoAs
